Kinetic measurements of one enzymatic reaction
Petroselinum crispum: phenylalanine ammonia-lyase (EC 4.3.1.24).
  - forward direction; recombinant; pH 8.8, 30 °C; concentration(2-Fluoro-L-phenylalanine) 5e-05 to 0.01 M, Km(2-Fluoro-L-phenylalanine) 6.5e-05 M

Reaction: 2-Fluoro-L-phenylalanine <-> NH3 + 2-Fluoro-trans-cinnamate (SABIO-RK)